# allantoin degradation to ureidoglycolate II (ammonia producing) (PWY-5698)

Organism: Pseudomonas aeruginosa PAO1
Source: PAMDB

## Proteins
N-carbamoyl-beta-alanine amidohydrolase hydantoinase (PA0444)

## Metabolites
S-ureidoglycolate; S-ureidoglycine; ammonium; CO2; H2O; (S)-(+)-allantoin; H+; allantoate